Reaction: deacetylipecoside = Demethylalangiside
Not balanced or not checked.
Compounds:
- deacetylipecoside (MNXM3968; chebi:58379), C25H34NO11, charge 1, SMILES C=C[C@H]1[C@H](O[C@@H]2O[C@H](CO)[C@@H](O)[C@H](O)[C@H]2O)OC=C(C(=O)OC)[C@H]1C[C@H]1[NH2+]CCC2=C1C=C(O)C(O)=C2
- Demethylalangiside (MNXM7269; chebi:4394), C24H29NO10, charge 0, SMILES C=C[C@H]1[C@H](O[C@@H]2O[C@H](CO)[C@@H](O)[C@H](O)[C@H]2O)OC=C2C(=O)N3CCC4=C(C=C(O)C(O)=C4)[C@H]3C[C@H]21

The same reaction in each source database:
- KEGG: Deacetylipecoside <=> Demethylalangiside
- ModelSEED: Deacetylipecoside = Demethylalangiside

Names: R05887

Source identifiers: KEGG R05887, ModelSEED rxn04116
MetaNetX MNXR109917
